Candidate Homo sapiens genes, from OCR of the figure and alias matching: CXCL12, MIR148A, MIR22, FFAR4, LGR5, DKK1, FOSB, PADI2, NEUROD1, MAFA, TCF7L2, GLP1R, PDX1, ISL1, PCSK1, SLC30A8, MYC, PITX2

Caption: Milk-controlled Wnt crosstalk between enteroendocrine L-cells and pancreatic β-cells. Human breastmilk exosomes (HBME) are taken up by intestinal stem cells and further differentiated L-cells. The most abundant miRNAs of early lactation (miR-148a and miR-22) directly or indirectly (via suppression of FOSB) target the Wnt inhibitor Dickkopf 1 (DKK1) resulting in enhanced Wnt signaling. In addition, miR-22 targets peptidyl arginine deiminase 2 (PADI2). This attenuates β-catenin (β-cat) citrullination, which increases β-catenin stability. Compared to infant formula, human colostrum and human milk provide higher quantities of eicosapentaenoic acid (EPA) and docosahexaenoic acid (DHA), which via binding to free fatty acid receptor 4 (FFAR4) results in increased expressions of lysine-specific demethylase 1 (LSD1). LSD1-mediated demethylation of β-catenin enhances its nuclear stability thus augmenting Wnt signaling. In contrast to formula, human milk provides higher amounts of free glutamine (Gln), which promotes intestinal stem cell proliferation and secretion of glucagon-like peptide 1 (GLP-1). Human milk also contains GLP-1 and the chemokine CXCL12, which additionally stabilizes β-catenin. These pathways converge in activating TCF7L2 and GLP-1 generation, which interacts with TCF7L2 signaling of the β-cell. Whether or not and how long HBME reach β-cell precursors or differentiated β-cell cells is an open research question. However, systemic nutrigenomic effects of Gln and EPA/DHA may also affect Wnt-regulated β-cell development. Upregulated TCF7L2-mediated gene expression by various convergent milk factors - all deficient in formula - may promote sustained β-cell proliferation and mass expansion, explaining the potential diabetes-preventive effect of breastfeeding
Paper: Diabetes-preventive molecular mechanisms of breast versus formula feeding: new insights into the impact of milk on stem cell Wnt signaling. Bodo C. Melnik, et al. Front Nutr. 2025;12(NA). PMC12341479, F5
Pathway figure: Milk-controlled Wnt crosstalk between enteroendocrine L-cells and pancreatic Beta-cells
